MDL 75608A
organism not stated, Comparative Toxicogenomics Database, MeSH C085838

Interactions in context:
- MDL 75608A binds to and results in increased activity of HTR1A protein (PMID 7906241)
